ambiguine H isonitrile biosynthetic gene cluster from Fischerella ambigua UTEX 1903 (MIBiG BGC0001612)

Organism: Fischerella ambigua UTEX 1903 (NCBI taxon 230521)
Biosynthetic class: other ('Alkaloid')
Locus: KX451322.1
Annotation: completeness unknown, quality questionable.

Compounds
ambiguine H isonitrile: C26H32N2, 372.2565 Da; SMILES [H][C@@]12CC[C@@](C)(C=C)[C@@H]([N+]#[C-])[C@@]1([H])C1=C(NC3=CC=CC(=C13)C2(C)C)C(C)(C)C=C; database ids npatlas:NPA018261

Genes, in cluster order
famA1 (APB62238.1; 151 aa, + strand): hypothetical protein
famA2 (APB62239.1; 397 aa, + strand): DevB family ABC transporter membrane fusion protein. predicted role: transport
famA3 (APB62240.1; 388 aa, + strand): ABC transporter
famB1 (APB62241.1; 316 aa, - strand): 2OG-Fe(II) oxygenase
famB2 (APB62242.1; 285 aa, - strand): Rieske oxygenase
famC1 (APB62243.1; 227 aa, - strand): Stig cyclase
famC2 (APB62244.1; 230 aa, - strand): Stig cyclase
famC3 (APB62245.1; 227 aa, - strand): Stig cyclase
famC4 (APB62246.1; 239 aa, - strand): Stig cyclase
famB3 (APB62247.1; 363 aa, - strand): Rieske oxygenase
famB4 (APB62248.1; 360 aa, - strand): Rieske oxygenase
famB5 (APB62249.1; 359 aa, - strand): Rieske oxygenase
famD1 (APB62250.1; 343 aa, - strand): aromatic prenyltransferase. predicted role: biosynthetic; domains orf2_PTase
famE1 (APB62251.1; 412 aa, - strand): 4-hydroxy-3-methylbut-2-enyl diphosphate reductase
famE2 (APB62252.1; 346 aa, - strand): polyprenyl synthetase. predicted role: biosynthetic, additional
famF1 (APB62253.1; 238 aa, + strand): LuxR family transcriptional regulator. predicted role: regulatory
famF2 (APB62254.1; 244 aa, - strand): LuxR family transcriptional regulator
famG1 (APB62255.1; 192 aa, + strand): dephospho-CoA kinase-like protein
famE3 (APB62256.1; 406 aa, + strand): 1-deoxy-D-xylulose 5-phosphate reductoisomerase
famH1 (APB62257.1; 319 aa, + strand): Isonitrile synthase. predicted role: biosynthetic, additional; domains DIT1_PvcA
famH2 (APB62258.1; 330 aa, + strand): Isonitrile synthase. predicted role: biosynthetic, additional; domains DIT1_PvcA
famH3 (APB62259.1; 273 aa, + strand): Isonitrile synthase. predicted role: biosynthetic, additional; domain order TauD
famD2 (APB62260.1; 309 aa, + strand): Aromatic prenyltransferase. predicted role: biosynthetic; domains orf2_PTase
famE4 (APB62261.1; 647 aa, + strand): 1-deoxy-D-xylulose-5-phosphate synthase. predicted role: biosynthetic, additional; domains DXP_synthase_N, TPP_enzyme_C
famE5 (APB62262.1; 408 aa, + strand): 4-hydroxy-3-methylbut-2-en-1-yl diphosphate synthase
famI1 (APB62263.1; 301 aa, + strand): 3-deoxy-D-arabinoheptulosonate-7-phosphate synthase
famI2 (APB62264.1; 734 aa, + strand): anthranilate synthase subunit I. predicted role: biosynthetic, additional
famI3 (APB62265.1; 283 aa, + strand): indole-3-glycerol-phosphate synthase
famI4 (APB62266.1; 270 aa, + strand): tryptophan synthase subunit alpha
famI5 (APB62267.1; 416 aa, + strand): tryptophan synthase subunit beta. predicted role: biosynthetic, additional; domains PALP
famI6 (APB62268.1; 365 aa, + strand): anthranilate phosphoribosyltransferase
famG2 (APB62269.1; 214 aa, + strand): phosphoglycerate mutase. predicted role: biosynthetic, additional

References: PMID 26629885